Type: peptide

Targets:
1. δ receptor [OPRD1] (antagonist; pKi 5.0; human; PMID 15999987)
2. κ receptor [OPRK1] (antagonist, selective; pKi 7.5; human; PMID 15999987)
3. κ receptor [OPRK1] (antagonist, selective; pKB 7.1; human; PMID 15999987)
4. μ receptor [OPRM1] (antagonist; pKi 5.2; human; PMID 15999987)

Ligand: zyklophin